Reaction: 1,2-Diacyl-sn-glycerol(16:1(9Z)/20:5(5Z,8Z,11Z,14Z,17Z)) + (6Z,9Z,12Z,15Z)-hexadecatetraenoate (C16:4) = Triacylglycerol (16:1(9Z)/20:5(5Z,8Z,11Z,14Z,17Z)/16:4(6Z,9Z,12Z,15Z)) + H2O
Not balanced or not checked.

The same reaction in each source database:
- BiGG: H+ + 1,2-Diacyl-sn-glycerol(16:1(9Z)/20:5(5Z,8Z,11Z,14Z,17Z)) + (6Z,9Z,12Z,15Z)-hexadecatetraenoate (C16:4) = H2O H2O + Triacylglycerol (16:1(9Z)/20:5(5Z,8Z,11Z,14Z,17Z)/16:4(6Z,9Z,12Z,15Z))

Names: Triacylglycerol acylhydrolase (16:1(9Z)/20:5(5Z,8Z,11Z,14Z,17Z)/16:4(6Z,9Z,12Z,15Z))

Source identifiers: BiGG TAGAH_HDE_EPA_HDTTE_c
MetaNetX MNXR162831
